H2-T3
Organism: Mus musculus
Protein name: H-2 class I histocompatibility antigen, TLA(B) alpha chain

Receptors in cell-cell communication lists:
- Cd8a (T-cell surface glycoprotein CD8 alpha chain): listed by CellChatDB v2; MHC-I signalling; cell-cell contact; KEGG: mmu04514
- Cd8b1: listed by CellChatDB v2; MHC-I signalling; cell-cell contact; KEGG: mmu04514